Pathway figure: Arsenic sulfide amplifies JQ1 toxicity via mitochondrial pathway in gastric and colon cancer cells
Paper: Arsenic sulfide amplifies JQ1 toxicity via mitochondrial pathway in gastric and colon cancer cells. Zhen Tan, et al. Drug Des Devel Ther. 2018;12:3913-3927. PMC6241694, F8
Automatic matches of the figure's words to Mus musculus gene names (unchecked): Myc, Cdh1, Bc1, Bax

Caption: Schematic of AS-amplified JQ1 toxicity in gastric and colon cancer cells via the mitochondrial pathway.Notes: In gastric and colon cancer cells, AS and JQ1 synergistically modulated NFATc protein family and c-Myc, which were responsible for cell viability and tumor invasiveness and metastasis. AS and JQ1 exerted synergistic cytotoxicity via upregulating Bax/Bcl-2 ratio, leading to cytochrome c release from the dysfunctional mitochondrial, the caspase-3 activation, and the subsequent cell apoptosis. The decreased tumor invasiveness and metastasis induced by AS and JQ1 were further confirmed by the decreased protein level of MMP-9, E-cadherin, and VEGF. Pointer arrow indicates stimulation; flat arrow indicates inhibition.Abbreviations: AS, arsenic sulfide; J, JQ1; MMP, mitochondrial membrane potential; NFAT, nuclear factor of activated T-cell; VEGF, vascular endothelial growth factor.
